Regulon: TreR regulon
Organism: Thermotoga sp. RQ2
Source: RegPrecise 3
Regulator type: Transcription factor
Regulation mode: repressor
Size: 5 genes in 2 operons
Method: comparative genomics reconstruction; positions are relative to the first gene's start codon
Biological process: Trehalose utilization
Effector: Trehalose
Regulator family: ROK
Regulator locus tag: TRQ2_0541
Regulog: TreR - Thermotogales

Regulated operons:
Operon treE-treF-treG
  Site: TTATTTTCATTTAACGAAAAAAA at -139 (score 5.9)
  treE (TRQ2_0970): Trehalose ABC transporter, substrate-binding component
  treF (TRQ2_0971): Trehalose ABC transporter, permease component 1
  treG (TRQ2_0972): Trehalose ABC transporter, permease component 2
Operon treT-treR
  Site: ATTAATTCAAGTTACGAATAAAT at -38 (score 6.1)
  treT (TRQ2_0542): Trehalose synthase, nucleoside diphosphate glucose dependent
  treR (TRQ2_0541): Regulator of trehalose utilization TreR, ROK family
